Ortholog: insulin-like peptide 7
KEGG ortholog K19805
Symbol: ILP7

Pathways
  Longevity regulating pathway - multiple species (map04213)

Genes in model organisms
  Drosophila melanogaster (fruit fly): Ilp7

Cross-references
  GO: 0005158

References
  Miguel-Aliaga I et al. Postmitotic specification of Drosophila insulinergic neurons from pioneer neurons. PLoS Biol 6:e58 (2008) PMID:18336071
